MNXR148397: Acyl-CoA:2-acylglycerol O-acyltransferase

Reaction: CoA (MNXM727276) + 1,2-Diacyl-sn-glycerol (MNXM738571) = 2-Glyceride (MNXM734333) + Dehydroacyl-CoA (MNXM741125)
Not balanced or not checked.
Compounds:
- CoA (MNXM727276; chebi:57287), C21H32N7O16P3S, charge -4, SMILES CC(C)(COP(=O)([O-])OP(=O)([O-])OC[C@H]1O[C@@H](N2C=NC3=C2N=CN=C3N)[C@H](O)[C@@H]1OP(=O)([O-])[O-])[C@@H](O)C(=O)NCCC(=O)NCCS
- 1,2-Diacyl-sn-glycerol (MNXM738571; seedM:cpd11423), C5H6O5*2, charge 0, SMILES [*]C(=O)OCC(CO)OC([*])=O
- 2-Glyceride (MNXM734333; seedM:cpd01431), C4H7O4*, charge 0, SMILES [*]C(=O)OC(CO)CO
- Dehydroacyl-CoA (MNXM741125; seedM:cpd11707), C24H33N7O17P3S*, charge -4, SMILES [*]/C=C/C(=O)SCCNC(=O)CCNC(=O)[C@H](O)C(C)(C)COP(=O)([O-])OP(=O)([O-])OC[C@H]1O[C@@H](N2C=NC3=C(N)N=CN=C32)[C@H](O)[C@@H]1OP(=O)([O-])[O-]
EC numbers: 2.3.1.22 (2-acylglycerol O-acyltransferase)

The same reaction in each source database:
- ModelSEED rxn06502 (Acyl-CoA:2-acylglycerol O-acyltransferase; R03838): 2-Glyceride + Dehydroacyl-CoA = CoA + 1,2-Diacyl-sn-glycerol
